Regulon: SdpR regulon
Species: Anoxybacillus flavithermus WK1
Database: RegPrecise 3
Biological process: Toxin-antitoxin system
Effector: SdpI, signal transduction protein
Regulator family: ArsR
Regulator locus tag: Aflv_1587
Regulog: SdpR - Bacillales
Regulator type: Transcription factor
Regulation mode: repressor
Size: 2 genes in 1 operons
Method: comparative genomics reconstruction; positions are relative to the first gene's start codon

Regulated operons:
Operon sdpR-sdpI
  Sites: AATTAGAAATTTGTCTAAAT at -71 (score 6.1); ATTTAGAAATTTGTCTAAAT at -32 (score 6.4)
  sdpR (Aflv_1587): Transcriptional regulator of SdpC resistance operon
  sdpI (Aflv_1586): Integral membrane SdpC antitoxin
